Caspases, effector (Executioner caspases)
Signalling relations curated in SPIKE. Organism: Homo sapiens.
caspase family of cyteine proteases that function to execute apoptotic phenotypes by direct cleavage of cytosolic substrates

- Family with members: CASP3, CASP6, CASP7
- Upstream: caspases, initiator activates (+) Caspases, effector by proteolytic processing, acting on CASP3 [Cohen 1997, PMID 9337844] [Nu?ez 1998, PMID 9916986] [Thornberry 1998, PMID 9721091]
- Downstream: Caspases, effector activates (+) BCL2L11 by proteolytic processing [Chen 2004, PMID 14732682]
- Downstream: Caspases, effector inhibits (-) BCL2L1 by proteolytic processing. converts it to pro-apoptotic molecule [Clem 1998, PMID 9435230]
- Downstream: Caspases, effector activates (+) BAD by proteolytic processing. regulation of murine protein [Condorelli 2001, PMID 11287608]
- Downstream: Caspases, effector inhibits (-) BECN1 by proteolytic processing [Norman 2010, PMID 21121091] [Luo 2010, PMID 19713971] [Cho 2009, PMID 18842334] [Wirawan 2010, PMID 21364619]